# Fructose (JP18/USP)
KEGG drug D00114
Also called: D-Fructose; Fructon (TN)

[Properties]
  Formula: C6H12O6
  Exact mass: 180.0634
  Mol weight: 180.16

[Efficacy]
  Supplement (nutrient)

[Classification]
  Anatomical Therapeutic Chemical (ATC) classification > V VARIOUS > V06 GENERAL NUTRIENTS > V06D OTHER NUTRIENTS > V06DC Carbohydrates > V06DC02 Fructose
  Therapeutic category of drugs in Japan > 3  Agents affecting metabolism > 32  Nutrients, tonics > 323  Saccharide preparations > 3232  Fructoses
  Drugs listed in the Japanese Pharmacopoeia > Chemicals

[Comment]
  Same as: C10906
  Therapeutic category: 3232
  ATC code: V06DC02
  Chemical structure group: DG00242
  Product (DG00242): D00114<JP>
  Product (mixture): D04285<JP>

[Cross-references]
  CAS: 57-48-7
  PubChem: 7847182
  ChEBI: 48095
  PDB-CCD: FUD[PDBj]
  LigandBox: D00114
  NIKKAJI: J4.580B
